A human gene variant entry

Variations
  mutations; OmimVar: 612453

Networks
  Efferocytosis (nt06535)

Diseases
  Congenital myopathy (H01810)
  Early-onset myopathy, areflexia, respiratory distress, and dysphagia (H02321)

This variant is MEGF10 mutation.
KEGG variant 84466v1, Homo sapiens
Type: Loss of function
Gene: MEGF10  multiple epidermal growth factor-like domains protein 10 isoform a precursor

References
  Logan CV et al. Mutations in MEGF10, a regulator of satellite cell myogenesis, cause early onset myopathy, areflexia, respiratory distress and dysphagia (EMARDD). Nat Genet 43:1189-92 (2011) doi:10.1038/ng.995
  Takayama K et al. Japanese multiple epidermal growth factor 10 (MEGF10) myopathy with novel mutations: A phenotype-genotype correlation. Neuromuscul Disord 26:604-9 (2016) doi:10.1016/j.nmd.2016.06.005
